OLR1, oxidized low density lipoprotein (lectin-like) receptor 1 (Homo sapiens)
============================================================

Lipid-related gene in the LIPID MAPS Proteome Database (LMP005547). Gene ID 4973. UniProt P78380.

Synonyms: CLEC8A; LOX1; LOXIN; SCARE1; SLOX1
Map Location: 12p13.2-p12.3
Summary: This gene encodes a low density lipoprotein receptor that belongs to the C-type lectin superfamily. This gene is regulated through the cyclic AMP signaling pathway. The encoded protein binds, internalizes and degrades oxidized low-density lipoprotein. This protein may be involved in the regulation of Fas-induced apoptosis. This protein may play a role as a scavenger receptor. Mutations of this gene have been associated with atherosclerosis, risk of myocardial infarction, and may modify the risk of Alzheimer's disease. Alternate splicing results in multiple transcript variants.[provided by RefSeq, Feb 2010]
Disease: Note=Independent association genetic studies have implicated OLR1 gene variants in myocardial infarction susceptibility.
Disease: Note=OLR1 may be involved in Alzheimer disease (AD). Involvement in AD is however unclear: according to some authors (PubMed:12354387, PubMed:12810610 and PubMed:15976314), variations in OLR1 modify the risk of AD, while according to other (PubMed:15000751 and PubMed:15060104) they do not. {ECO
Function: Receptor that mediates the recognition, internalization and degradation of oxidatively modified low density lipoprotein (oxLDL) by vascular endothelial cells. OxLDL is a marker of atherosclerosis that induces vascular endothelial cell activation and dysfunction, resulting in pro-inflammatory responses, pro- oxidative conditions and apoptosis. Its association with oxLDL induces the activation of NF-kappa-B through an increased production of intracellular reactive oxygen and a variety of pro- atherogenic cellular responses including a reduction of nitric oxide (NO) release, monocyte adhesion and apoptosis. In addition to binding oxLDL, it acts as a receptor for the HSP70 protein involved in antigen cross-presentation to naive T-cells in dendritic cells, thereby participating in cell-mediated antigen cross-presentation. Also involved in inflammatory process, by acting as a leukocyte-adhesion molecule at the vascular interface in endotoxin-induced inflammation. Also acts as a receptor for advanced glycation end (AGE) products, activated platelets, monocytes, apoptotic cells and both Gram-negative and Gram- positive bacteria. {ECO
Induction: By inflammatory cytokines such as TNF, IFNG/IFN-gamma, IL6/interleukin-6 and by pathological conditions such as hyperlipidemia, hypertension and diabetes mellitus. Up-regulated in atherosclerotic lesions, by oxLDL, reactive oxygen species and fluid shear stress, suggesting that it may participate in amplification of oxLDL-induced vascular dysfunction.
Ptm: N-glycosylated.
Ptm: The intrachain disulfide-bonds prevent N-glycosylation at some sites.
Similarity: Contains 1 C-type lectin domain. {ECO
Subcellular Location: Cell membrane; Lipid-anchor. Cell membrane; Single-pass type II membrane protein. Membrane raft. Secreted. Note=A secreted form also exists. Localization to membrane rafts requires palmitoylation.
Subunit: Homodimer; disulfide-linked. May form a hexamer composed of 3 homodimers. Interacts with HSP70. {ECO
Tissue Specificity: Expressed at high level in endothelial cells and vascular-rich organs such as placenta, lung, liver and brain, aortic intima, bone marrow, spinal cord and substantia nigra. Also expressed at the surface of dendritic cells. Widely expressed at intermediate and low level. {ECO
KEGG pathways: Phagosome; PPAR signaling pathway
Reactome pathways: Cell surface interactions at the vascular wall
GO function: carbohydrate binding (IEA); low-density lipoprotein receptor activity (IEA)
GO process: blood circulation (TAS); blood coagulation (TAS); cell death (IEA); inflammatory response (IEA); leukocyte cell-cell adhesion (IEA); leukocyte migration (TAS); lipoprotein metabolic process (IEA); proteolysis (TAS); response to hydrogen peroxide (IEA)
GO component: extracellular vesicular exosome (IDA); integral component of plasma membrane (TAS); intracellular membrane-bounded organelle (IDA); membrane (TAS); nucleus (IDA); plasma membrane (IDA); receptor complex (IDA)
Domains: C-type_lectin; C-type_lectin-like; C-type_lectin_fold